MNXR192703: reaction in the MetaNetX namespace

Reaction: UDP (MNXM1102128) + 2-Acetamido-4-(D-alanylamino)-2,4,6-trideoxy-D-mannopyranose (MNXM1130085) + 3 H(+) (MNXM1) = UDP-2-acetamido-4-(D-alanylamino)-2,4,6-trideoxy-alpha-D-mannopyranose (MNXM1130084) + H2O (WATER)
Mass and charge balanced.
EC numbers: 3.6.1.-

The same reaction in each source database:
- KEGG R12559: UDP-2-acetamido-4-(D-alanylamino)-2,4,6-trideoxy-alpha-D-mannopyranose + H2O <=> 2-Acetamido-4-(D-alanylamino)-2,4,6-trideoxy-D-mannopyranose + UDP
